# EIF3A
Type: protein
Organism: Homo sapiens
Identifier: Q14152
Protein name: Eukaryotic translation initiation factor 3 subunit A

Curated causal relations that act on it:
BZW2 (eIF5-mimic protein 1) up-regulates the activity of EIF3A by binding.
  Evidence (PMID 31643092; Homo sapiens): BZW2, as an evolutionary highly conserved protein, interacts with eIF2 and eIF3 and promotes ternary complex formation in vitro